mustard oil
organism not stated, Comparative Toxicogenomics Database, MeSH C027793

Mustard oil binds to protein:
- TRPA1 (PMID 17237762)

Mustard oil results in increased activity of protein:
- TRPA1 (PMID 17237762)

Interactions in context:
- Menthol inhibits the reaction [mustard oil results in increased activity of TRPA1 protein] (PMID 17237762)
- mustard oil binds to and results in increased activity of TRPA1 protein (PMID 16617338, 18234885, 21981454)
